Reaction: 2 PMF [side 1] + D-Galactose [side 1] = 2 PMF [side 2] + D-Galactose [side 2]
Mass and charge balanced. Transport between compartments.
Compounds:
- PMF (MNXM01; mnx:PMF), H, charge 1, SMILES [H+]
- D-Galactose (MNXM1364488; biggM:gal), C6H12O6, charge 0, SMILES OC[C@H]1O[C@H](O)[C@H](O)[C@@H](O)[C@H]1O

The same reaction in each source database:
- BiGG: D-Galactose [cytosol] + 2 H+ [cytosol] = D-Galactose [extracellular] + 2 H+ [extracellular]

Names: D-galactose transport via proton symport

Source identifiers: BiGG GALt2_2
MetaNetX MNXR100027
